MNXR196364: GDP-beta-L-fucose:beta-D-Gal-(1->3)-alpha-D-GalNAc-(1->3)-alpha-D-GalNAc-diphospho-ditrans,octacis-undecaprenol alpha-1,2-fucosyltransferase

Reaction: GDP (MNXM1103285) + alpha-L-Fuc-(1->2)-beta-D-Gal-(1->3)-alpha-D-GalNAc-(1->3)-alpha-D-GalNAc-diphospho-ditrans,octacis-undecaprenol (MNXM1368166) + H(+) (MNXM1) = GDP-beta-L-fucose (MNXM1364176) + beta-D-Gal-(1->3)-alpha-D-GalNAc-(1->3)-alpha-D-GalNAc-diphospho-ditrans,octacis-undecaprenol (MNXM1368168)
Mass and charge balanced.
Compounds:
- GDP (MNXM1103285; chebi:58189), C10H12N5O11P2, charge -3, SMILES NC1=NC2=C(N=CN2[C@@H]2O[C@H](COP(=O)([O-])OP(=O)([O-])[O-])[C@@H](O)[C@H]2O)C(=O)N1
- alpha-L-Fuc-(1->2)-beta-D-Gal-(1->3)-alpha-D-GalNAc-(1->3)-alpha-D-GalNAc-diphospho-ditrans,octacis-undecaprenol (MNXM1368166; keggC:C20625), C83H138N2O26P2, charge 0, SMILES CC(=O)N[C@H]1[C@@H](OP(=O)(O)OP(=O)(O)OC/C=C(/C)CC/C=C(/C)CC/C=C(/C)CC/C=C(/C)CC/C=C(/C)CC/C=C(/C)CC/C=C(/C)CC/C=C(/C)CC/C=C(\C)CC/C=C(\C)CCC=C(C)C)O[C@H](CO)[C@H](O)[C@@H]1O[C@H]1O[C@H](CO)[C@H](O)[C@H](O[C@@H]2O[C@H](CO)[C@H](O)[C@H](O)[C@H]2O[C@@H]2O[C@@H](C)[C@@H](O)[C@@H](O)[C@@H]2O)[C@H]1NC(C)=O
- H(+) (MNXM1; mnx:PROTON), H, charge 1, SMILES [H+]
- GDP-beta-L-fucose (MNXM1364176; chebi:57273), C16H23N5O15P2, charge -2, SMILES C[C@@H]1O[C@H](OP(=O)([O-])OP(=O)([O-])OC[C@H]2O[C@@H](N3C=NC4=C3N=C(N)NC4=O)[C@H](O)[C@@H]2O)[C@@H](O)[C@H](O)[C@@H]1O
- beta-D-Gal-(1->3)-alpha-D-GalNAc-(1->3)-alpha-D-GalNAc-diphospho-ditrans,octacis-undecaprenol (MNXM1368168; keggC:C20622), C77H128N2O22P2, charge 0, SMILES CC(=O)N[C@H]1[C@@H](O[C@H]2[C@@H](O)[C@@H](CO)O[C@H](OP(=O)(O)OP(=O)(O)OC/C=C(/C)CC/C=C(/C)CC/C=C(/C)CC/C=C(/C)CC/C=C(/C)CC/C=C(/C)CC/C=C(/C)CC/C=C(/C)CC/C=C(\C)CC/C=C(\C)CCC=C(C)C)[C@@H]2NC(C)=O)O[C@H](CO)[C@H](O)[C@@H]1O[C@@H]1O[C@H](CO)[C@H](O)[C@H](O)[C@H]1O
EC numbers: 2.4.1.308 (GDP-Fuc:beta-D-Gal-1,3-alpha-D-GalNAc-1,3-alpha-GalNAc-diphosphoundecaprenol alpha-1,2-fucosyltransferase)

The same reaction in each source database:
- KEGG R10439 (GDP-beta-L-fucose:beta-D-Gal-(1->3)-alpha-D-GalNAc-(1->3)-alpha-D-GalNAc-diphospho-ditrans,octacis-undecaprenol alpha-1,2-fucosyltransferase): GDP-L-fucose + beta-D-Gal-(1->3)-alpha-D-GalNAc-(1->3)-alpha-D-GalNAc-diphospho-ditrans,octacis-undecaprenol <=> GDP + alpha-L-Fuc-(1->2)-beta-D-Gal-(1->3)-alpha-D-GalNAc-(1->3)-alpha-D-GalNAc-diphospho-ditrans,octacis-undecaprenol
